MNXR121182: mRNA N(1)-methyladenine demethylase

Reaction: formaldehyde + CO2 + an adenine in mRNA + succinate = 2-oxoglutarate + an N1-methyladenine in mRNA + O2
Mass and charge balanced.
Compounds:
- formaldehyde (MNXM1364673; chebi:16842), CH2O, charge 0, SMILES [H]C([H])=O
- CO2 (MNXM13; chebi:16526), CO2, charge 0, SMILES O=C=O
- an adenine in mRNA (MNXM164532; metacycM:mRNA-Adenines), C10H11N5O10P2*2, charge -2, SMILES [*]OP(=O)([O-])OC[C@H]1O[C@@H](N2C=NC3=C(N)N=CN=C32)[C@H](O)[C@@H]1OP(=O)([O-])O[*]
- succinate (MNXM25; chebi:30031), C4H4O4, charge -2, SMILES O=C([O-])CCC(=O)[O-]
- 2-oxoglutarate (MNXM1368744; chebi:16810), C5H4O5, charge -2, SMILES O=C([O-])CCC(=O)C(=O)[O-]
- an N1-methyladenine in mRNA (MNXM167061; metacycM:mRNA-Containing-N1-Methyladenine), C11H13N5O10P2*2, charge -2, SMILES [*]OP(=O)([O-])OC[C@H]1O[C@@H](N2C=NC3=C2N=CN(C)C3=N)[C@H](O)[C@@H]1OP(=O)([O-])O[*]
- O2 (MNXM735438; chebi:15379), O2, charge 0, SMILES O=O
EC numbers: 1.14.11.54 (mRNA N(1)-methyladenine demethylase)

The same reaction in each source database:
- MetaCyc RXN-17810: an N1-methyladenine in mRNA + 2-oxoglutarate + dioxygen = an adenine in mRNA + formaldehyde + succinate + CO2
